Caption: Network construction of East Kalimantan propolis compounds-Target-Pathway (C-T-P), green diamond depict propolis compound, red rectangle depict main target, and orange diamond depict related pathways
Paper: Network pharmacology and bioinformatic integrative analysis reveals candidate gene targets and potential therapeutic of East Kalimantan propolis against hepatocellular carcinoma. Paula Mariana Kustiawan, et al. Heliyon. 2024 Nov 15;10(21). PMC11544044, F6
Pathway figure: Network pharmacology and bioinformatic integrative analysis reveals candidate gene targets and potential therapeutic of East Kalimantan propolis against hepatocellular carcinoma
